Data on one enzyme class from the literature (BRENDA) (part 9 of 28)
Reaction: An aryl dialkyl phosphate + H2O = dialkyl phosphate + an aryl alcohol

Activators (+):
- after anti-tumour necrosis factor therapy, PON-1 significantly increases after 2 weeks from the first infusion and also remains high after 6 months; Homo sapiens [Popa 2009]
- binding of human phosphate binding protein amends the size of the oligomeric states and exerts a stabilizing effect on the activity; Homo sapiens [Renault 2010]
- efficient enzyme-catalyzed hydrolysis of OPC requires essential stabilization of the enzyme in the acidic pH region; Brevundimonas diminuta [Votchitseva 2006b]
- heat-induced activation at 60°C with methyl paraoxon as substrate; Geobacillus stearothermophilus [Hawwa 2009]
- pomegranate juice and pomegranate polyphenol extract (from variety Wonderful) consumption contributes to PON1 stabilization, increased association with high density lipoprotein, and enhanced catalytic activity; Homo sapiens [Rock 2008]
- poor activation by glutathione at 1 mM; Purpureocillium lilacinum [Liu 2004]
- 2-mercaptoethanol (13% activation at 1 mM); Purpureocillium lilacinum [Liu 2004]
- 3-[(3-cholamidopropyl)-dimethylammonio]-1-propanesulfonate (the enzyme is activated by 87% by incubation with 1% (w/v) 3-[(3-cholamidopropyl)-dimethylammonio]-1-propanesulfonate, at 30°C); Saccharolobus solfataricus [Park 2008]
- 3-octylthio-1,1,1-trifluoro-2-propanone (activates); Platynota idaeusalis [Devorshak 2001]
- aspirin (induces paraoxonase 1 expression and stimulates enzymatic activity); Homo sapiens [Jaichander 2008]
- aspirin (induces paraoxonase 1 expression in the liver and stimulates enzymatic activity in blood plasma); Mus musculus [Jaichander 2008]
- beta-Lactoglobulin (maximum activity in the presence of 0.1% (w/v) beta-lactoglobulin. There are neither additives nor synergistic effect of ZnCl2 and beta-lactoglobulin); Brevundimonas diminuta [Carletti 2009]
- Ca2+ (required); Homo sapiens [Brushia 2001]
- commercial soap LM1 (wild-type SsoPox, at 70°C, 13fold enhancement of hydrolytic activity in the presence of 0.05% LM1, and for mutant C258L/I261F/W263A at 65°C 1.3fold enhancement); Saccharolobus solfataricus [Del Giudice 2016]
- di-oleoyl phosphatidylcholine (2.6 mM di-oleoyl phosphatidylcholine stimulates arylesterase activity of PON1 3.5fold); Mus musculus [Efrat 2009]
- didecanoylphosphatidylcholine (stimulation of arylesterase activity is greater than stimulation of paraoxonase activity); Homo sapiens [Nguyen 2006]
- dilauroyl phosphatidylcholine (stimulation); Homo sapiens [La Du 1993]
- dilauroylphosphatidylcholine (stimulation of arylesterase activity is greater than stimulation of paraoxonase activity); Homo sapiens [Nguyen 2006]
- dimethyl sulfoxide (21% increase of activity at 50% (v/v) dimethyl sulfoxide, at 30°C); Saccharolobus solfataricus [Park 2008]
- dimyristoylphosphatidylcholine (stimulation of arylesterase activity is greater than stimulation of paraoxonase activity); Homo sapiens [Nguyen 2006]
- dioleoyl phosphatidylcholine (stimulation); Homo sapiens [La Du 1993]
- dipalmitoylphosphatidylcholine (stimulation of arylesterase activity is greater than stimulation of paraoxonase activity); Homo sapiens [Nguyen 2006]
- dithioerythritol (20% activation at 1 mM); Purpureocillium lilacinum [Liu 2004]
- DTT (28% activation at 1 mM); Purpureocillium lilacinum [Liu 2004]
- ethanol (15% increase of activity at 50% (v/v) ethanol, at 30°C); Saccharolobus solfataricus [Park 2008]
- HDL (modulation of substrate selectivity and catalytic stimulation by HDL); Oryctolagus cuniculus [Blaha-Nelson 2017]
- high-density lipoprotein (paraoxonase and arylesterase activities are stimulated by high-density lipoprotein by 2-5fold, almost independently of the apoliporotein content); Homo sapiens [Gaidukov 2005]
- lecithin (stimulation); Homo sapiens [La Du 1993]
- Lubrol (the enzyme is activated by 14% by incubation with 1% Lubrol, at 30°C); Saccharolobus solfataricus [Park 2008]
- lysolecithin (stimulation); Homo sapiens [La Du 1993]
- Methylcyclohexane (about 250% activity at 100% (v/v)); Saccharolobus solfataricus [Remy 2016]
- Mg2+ (Mg2, Mn2+ and other divalent metal ions can not substitute for Ca2+ and lead to a loss od arylesterase activity); Homo sapiens [Brushia 2001]
- Mn2+ (Mg2, Mn2+ and other divalent metal ions can not substitute for Ca2+ and lead to a loss od arylesterase activity); Homo sapiens [Brushia 2001]
- palmitoyl-lysophosphatidylglycerol (0.01 mM, 14% stimulation of paraoxonase, 40% stimulation of diazoxonase); Homo sapiens [Park 2006]
- paraoxon (115 increase of activita in the presence of 0.5 mM paraoxon, after 30 min at 30°C); Saccharolobus solfataricus [Park 2008]
- paraoxon (stabilizes); Brevundimonas diminuta [Carletti 2009]
- phosphate; synthetic construct [Renault 2010]
- phosphate (maintains activity, modulates oligomeric state, modulates oligomeric state); Homo sapiens [Renault 2010]
- phosphatidylcholine (purified A or B-type esterases are stimulated); Homo sapiens [La Du 1993]
- phosphatidylethanolamine (stimulation); Homo sapiens [La Du 1993]
- phosphatidylglycerol (stimulation); Homo sapiens [La Du 1993]
- pyridoxal 5'-phosphate (110% activity in the presence of 5 mM pyridoxal 5'-phosphate, after 30 min at 30°C); Saccharolobus solfataricus [Park 2008]
- salicylic acid (induces paraoxonase 1 expression and stimulates enzymatic activity); Homo sapiens [Jaichander 2008]
- salicylic acid (induces paraoxonase 1 expression in the liver and stimulates enzymatic activity in blood plasma); Mus musculus [Jaichander 2008]
- SDS (0.01%, approximately 12.5 times catalytic efficiency enhancement compared to that without detergent); Saccharolobus solfataricus [Hiblot 2012b]
- SDS (0.1% (w/v), 25°C, wild type enzyme, 11-fold increase of specific activity, activation is stable up to 40 h. The activating effect is reduced at 70°C); Saccharolobus solfataricus [Merone 2010]
- SDS (18% activation at 0.5 mM); Purpureocillium lilacinum [Liu 2004]
- SDS (the addition of 0.01% SDS results in an up to a 2.5folds increase in the paraoxonase catalytic efficiency, whereas the addition of 0.1% SDS enhances the efficiency by 25fold); Sulfolobus islandicus [Hiblot 2012a]
- SDS (wild-type SsoPox, at 70°C, 17fold enhancement of hydrolytic activity in the presence of 0.025% SDS, and for mutant C258L/I261F/W263A at 65°C 2fold enhancement); Saccharolobus solfataricus [Del Giudice 2016]
- simvastatin (used for treatment of hyperlipoproteinemia type IIa and IIb, simvastatin leads to lipid lowering of total and LDL cholesterol and an increase in PON1 activity in patients with both types of hyperlipoproteinemia, mechanism involving apolipoprotein A-I, overview); Homo sapiens [Muacevic-Katanec 2007]
- sodium deoxycholate (0.05%, approximately 33times catalytic efficiency enhancement compared to that without detergent); Saccharolobus solfataricus [Hiblot 2012b]
- Triton X-100 (31% activation at 0.5 mM); Purpureocillium lilacinum [Liu 2004]
- Triton X-100 (essential for maintaining enzyme activity); Rattus norvegicus [Rodrigo 1997]
- Tween 20 (the enzyme is activated by 67% by incubation for 60 min with 1% (v/v) Tween 20 at 30°C); Saccharolobus solfataricus [Park 2008]

Inhibitors (-):
- 1 mM 3-morpholinosydnoimine, 0.002 mM Fe2+ or 0.01 mM Mn2+, Co2+, Zn2+, or 0.001 mM Cu2+ cause no significant loss of activity; Homo sapiens [Nguyen 2009]
- Zn2+, Mn2+, EDTA, and Mg2+ are poor inhibitors at 1 mM; Purpureocillium lilacinum [Liu 2004]
- at 37°C, 1 mM Mg2+, 1 mM Mn2+, 5% glycerol, 5% PEG 6000, 5% ammonium sulfate, and 5% phenylmethylsulfonyl fluoride do not inhibit the enzyme activity; Homo sapiens [Samra 2010]
- cigarette smoke extract inhibits plasma paraoxonase activity by modification of the enzyme's free thiols; Homo sapiens [Nishio 1997]
- differential effect of lysophospholipids on activities of native PON1 as well as of high-density lipoprotein or dimyristoylphosphatidylcholine-bound PON1, kinetics, overview; Homo sapiens [Park 2006]
- infection with the intestinal nematode Nippostrongylus brasiliensis leads to decreased PON1 serum activity; Rattus norvegicus [Farid 2008]
- metals are more effective inhibitors on purified PON1-R192 activity than PON1-Q192 activity; Homo sapiens [Gencer 2009]
- not: pefabloc, a serine esterase inhibitor; Homo sapiens [Ahmed 2002]
- paraoxonase and arylesterase activities are significantly lower in a Helicobacter pylori positive group than in a Helicobacter pylori negative group, overview; Homo sapiens [Aslan 2008]
- the paraoxonase activity of PON1 is not correlated with plasma concentrations of total cholesterol, low density lipoprotein-cholesterol, high density lipoprotein-cholesterol, or triacylglycerol in atherosclerosis obliterans patients; Homo sapiens [Kasprzak 2009]
- without additives, both Zn2+- and Co-PTE dramatically loose about 90% of their activity upon dilution. Activity of both Zn2+- and Co-PTE remains unchanged upon addition of CoCl2, CdCl2, FeSO4 and MgCl2 up to 2 mM; Brevundimonas diminuta [Carletti 2009]
- 1,10-phenanthroline (7% inhibition at 1 mM); Purpureocillium lilacinum [Liu 2004]
- 1-(4-chlorophenyl)-4-(dimethylamino)butan-1-ol; Homo sapiens [Aviram 1998]
- 1-biphenyl-4-yl-3-(dimethylamino)propan-1-one; Homo sapiens [Aviram 1998]
- 1-hexynyl diethyl phosphate (rapid inactivation, reactiviation by increasing pH); Brevundimonas diminuta [Banzon 1995]
- 1-hexynyl dimethyl phosphate (rapid inactivation, reactiviation by increasing pH); Brevundimonas diminuta [Banzon 1995]
- 1-hexynyl diphenyl phosphate (rapid inactivation, reactiviation by increasing pH); Brevundimonas diminuta [Banzon 1995]
- 1-myristoyl-lysophosphatidylglycerol (selective, noncompetitive inhibition of paraoxonase activity); Homo sapiens [Park 2006]
- 1-palmitoyl-lysophosphatidylglycerol (selective, noncompetitive inhibition of paraoxonase activity, charge interactions, inhibition is almost completely suppressed by 1 M NaCl); Homo sapiens [Park 2006]
- 1-propynyl diethyl phosphate (rapid inactivation, reactiviation by increasing pH); Brevundimonas diminuta [Banzon 1995]
- 1-stearoyl-lysophosphatidylglycerol (selective, noncompetitive inhibition of paraoxonase activity); Homo sapiens [Park 2006]
- 2-(4-[[2-methoxy-5-(methylsulfonyl)phenyl]carbonyl]piperazin-1-yl)ethanol; Homo sapiens [Aviram 1998]
- 2-hydroxyquinoline; Homo sapiens [Renault 2010]
- 2-hydroxyquinoline (a specific reversible competitive inhibitor of h-PON1 that is known to bind in the active site of the enzyme and inhibit the hydrolytic activities of the enzyme; specific inhibitor); Homo sapiens [Tripathy 2017]
- 2-hydroxyquinoline (enzyme-bound structure, overview); Oryctolagus cuniculus [Blaha-Nelson 2017]
- 2-hydroxyquinoline (specific paraoxonase 1 inhibitor, dose-dependent inhibition); Homo sapiens, Oryctolagus cuniculus [Valiyaveettil 2010]
- 2-propanol (55% residual activity in the presence of 90% (v/v) 2-propanol, after 60 min at 70°C); Saccharolobus solfataricus [Park 2008]
- 4-chloromercuribenzoate (complete inhibition at 0.1 mM); Purpureocillium lilacinum [Liu 2004]
- 6,7-dihydroxy-3-(2-methylphenyl)-2H-chromen-2-one (noncompetitive); Homo sapiens [Erzengin 2012]
- 6,7-dihydroxy-3-(3-methylphenyl)-2H-chromen-2-one (noncompetitive); Homo sapiens [Erzengin 2012]
- 6,7-dihydroxy-3-(4-methylphenyl)-2H-chromen-2-one (uncompetitive); Homo sapiens [Erzengin 2012]
- 6,7-dihydroxycoumarin (uncompetitive); Homo sapiens [Erzengin 2012]
- 6-palmityl-ascorbic acid; Homo sapiens [La Du 1993]
- 7-(4-methylbenzyl)-7H-pyrrolo[3,2-f]quinazoline-1,3-diamine; Homo sapiens [Aviram 1998]
- acetaminophen (at 37°C, 5% slightly reduces activity by 18% concentration); Homo sapiens [Samra 2010]
- acetone (at 37°C, 1 mM reduces activity by 82%); Homo sapiens [Samra 2010]
- acetonitrile (43% residual activity in the presence of 90% (v/v) acetonitrile, after 60 min at 70°C); Saccharolobus solfataricus [Park 2008]
- acetyl salicylic acid (at 37°C, 5% slightly reduces activity by 10% concentration); Homo sapiens [Samra 2010]
- ascorbate (0.5 mM inhibits by ca. 22%. Ascorbate/Cu2+ (0.5 mM/0.001 mM) system shows ca. 63% inactivation); Homo sapiens [Nguyen 2009]
- atropine sulfate (most potent and significant inhibition, IC50 of 0.041 mg/ml); Bos taurus [Arslan 2012]
- Ba2+; Rattus norvegicus [Gil 1993a]
- Ba2+ (plasma enzyme more resistant than liver enzyme); Rattus norvegicus [Gil 1994]
- beta-mercaptoethanol (at 37°C, 1 mM reduces activity by 52%); Homo sapiens [Samra 2010]
- bis(cyclopropylmethyl) phosphoramidate (paraoxon analogue with predominant active site binding mode); synthetic construct [Muthukrishnan 2012]
- bis[4-(methylsulfanyl)phenyl] phosphorazidate (paraoxon analogue with predominant active site binding mode); synthetic construct [Muthukrishnan 2012]
- Ca2+ (5% inhibition at 1 mM); Pseudomonas oleovorans [Chu 2006]
- Cd2+; Scyliorhinus canicula [Sayin 2012]
- Cd2+ (at 37°C, 1 mM inhibits activity); Homo sapiens [Samra 2010]
- Cd2+ (noncompetitive inhibition of isoenzyme Q192 and uncompetitive inhibition of isoenzyme R192); Homo sapiens [Gencer 2009]
- CdCl2 (60.6% residual activity after 24 h in the presence of 0.02 mg/ml CdCl2); Homo sapiens [Bizon 2018]
- cefazolin (inhibits the serum and liver PON1, competitive inhibition); Homo sapiens [Sinan 2006b]
- chloramphenicol (50% inhibition at 0.0309 mg/ml; inhibits the extracellular and the hepatoma cell enzyme, IC50, overview); Homo sapiens [Sinan 2006a]
- Ciprofloxacin (IC50 of 0.02175 mg/ml 6 h after the drug application); Homo sapiens [Kockar 2010]
- citalopram (PON1 activity decreases before and after treatment with citalopram compared with control); Homo sapiens [Barim 2009]
- clarithromycin (50% inhibition at 5.121 mg/ml; inhibits the extracellular and the hepatoma cell enzyme, IC50, overview); Homo sapiens [Sinan 2006a]
- clindamiycin phosphate (IC50 of 0.2395 mg/ml 6 h after the drug application); Homo sapiens [Kockar 2010]
- Co2+ (at 37°C, 1 mM reduces activity by 30%); Homo sapiens [Samra 2010]
- Co2+ (competitive inhibition of isoenzyme Q192 and R192); Homo sapiens [Gencer 2009]
- Co2+ (plasma enzyme more resistant than liver enzyme); Rattus norvegicus [Gil 1994]
- Co2+ (plasma enzyme more sensitive than liver enzyme); Rattus norvegicus [Gil 1993a]
- Co3+; Rattus norvegicus [Rodrigo 1999]
- Cu2+; Rattus norvegicus, Scyliorhinus canicula, Bos taurus [Rodrigo 1999, Sayin 2012, Dedeoglu 2014]
- Cu2+ (Cu2+ alone has no effect. Ascorbate/Cu2+ (0.5 mM/0.001 mM) system shows ca. 63% inactivation); Homo sapiens [Nguyen 2009]
- Cu2+ (at 37°C, 1 mM inhibits activity); Homo sapiens [Samra 2010]
- Cu2+ (competitive inhibition of isoenzyme Q192 and R192); Homo sapiens [Gencer 2009]
- Cu2+ (plasma enzyme more resistant than liver enzyme); Rattus norvegicus [Gil 1993a]
- D-penicillamine (20.2% residual activity after 24 h in the presence of 0.2 mg/ml D-penicillamine); Homo sapiens [Bizon 2018]
- dexamethasone (most potent and significant inhibition, IC50 of 0.014 mg/ml); Bos taurus [Arslan 2012]
- dibenzyl phosphoramidate (paraoxon analogue with predominant active site binding mode); synthetic construct [Muthukrishnan 2012]
- diclofenac sodium (uncompetitive inhibition); Homo sapiens [Ekinci 2009]
- diethyl 4-methylbenzylphosphonate (the inhibitor does not bind at the active site, but binds exclusively into a well-defined surface pocket 12 A away from the active site, docking, overview); Brevundimonas diminuta [Grimsley 2005]
- diethyl dicarbonate (6% residual activity in the presence of 5 mM diethyl dicarbonate, after 30 min at 30°C); Saccharolobus solfataricus [Park 2008]
- diethyl-paraoxon; Oryctolagus cuniculus [Le 2015]
- diethyldicarbonate; Homo sapiens [Doorn 1999]
- diisopropyl methyl phosphonate; Brevundimonas diminuta [Benning 2000]
- diisopropylfluorophosphate; Homo sapiens [Yeung 2005]
- diisopropylfluorophosphate (complete inactivation at 5 mM diisopropylfluorophosphate, after 30 min at 30°C); Saccharolobus solfataricus [Park 2008]
- dimethyl sulfoxide (71% residual activity in the presence of 90% (v/v) dimethyl sulfoxide, after 60 min at 70°C); Saccharolobus solfataricus [Park 2008]
- dimethyl sulfoxide (at 37°C, 5% completely inhibits activity); Homo sapiens [Samra 2010]
- dimethylformamide (at 37°C, 5% completely inhibits activity); Homo sapiens [Samra 2010]
- dimyristoylphosphatidic acid (0.4 mM, 81% inhibition of arylesterase activity, 64% inhibition of paraoxonase activity); Homo sapiens [Nguyen 2006]
- dimyristoylphosphatidylethanol (0.2 mM, 20% inhibition of paraoxonase activity, no effect on arylesterase activity); Homo sapiens [Nguyen 2006]
- dimyristoylphosphatidylglycerol (activates the arylesterase activity and inhibits paraoxonase activity); Homo sapiens [Nguyen 2006]
- dimyristoylphosphatidylserine (no significant inhibition of both activities up to 0.030 mM, remarkable inhibition of both activities at 0.10.4 mM, with a greater inhibition of arylesterase activity); Homo sapiens [Nguyen 2006]
- EDTA; Rattus norvegicus, Homo sapiens, Platynota idaeusalis [Gil 1993a, Hernandez 1993, Gan 1991, Rodrigo 1999, Devorshak 2001]
- EDTA (0.05-10 mM, nearly complete loss of activity); Vulcanisaeta moutnovskia [Kallnik 2014]
- EDTA (65.7% residual activity after 24 h in the presence of 0.05 mg/ml EDTA); Homo sapiens [Bizon 2018]
- EDTA (92% residual activity in the presence of 10 mM EDTA, after 30 min at 75°C); Saccharolobus solfataricus [Park 2008]
- EDTA (EDTA inhibits both the Ca2+-PON1-mediated hydrolysis and the Ca2+-serum-mediated hydrolysis of acridinium esters); Homo sapiens [Abulimite 2015]
- EDTA (activity restored by addition of Ca2+; plasma enzyme more resistant than liver enzyme); Rattus norvegicus [Gil 1994]
- EDTA (at 1 mM, 100% of inhibition); Homo sapiens [Gonzalo 1998]
- EDTA (complete inhibition of phenyl acetate hydrolyzing activity); Homo sapiens [Bajaj 2013]
- EDTA (inactivation); Saccharolobus solfataricus [Merone 2005]
- eserine (92% residual activity in the presence of 5 mM eserine, after 30 min at 30°C); Saccharolobus solfataricus [Park 2008]
- ethanol (63% residual activity in the presence of 90% (v/v) ethanol, after 60 min at 70°C); Saccharolobus solfataricus [Park 2008]
- ethanol (at 37°C, 1 mM reduces activity by 43%); Homo sapiens [Samra 2010]
- ethanol (ethanol consumption causes a significant decrease in liver paraoxonase activity. Gallic acid treatment partly restores this decreased paraoxonase activity. A gallic acid dose of 100 mg/kg shows highest restoring effect for paraoxonase activity. The activity of arylesterase is decreased in the ethanol group, but this decrease is not significant. Gallic acid treatment restores the loss of this activity due to ethanol exposure); Rattus norvegicus [Kartkaya 2013]
- ethynyl diethyl phosphate (rapid inactivation, reactiviation by increasing pH); Brevundimonas diminuta [Banzon 1995]
- etomidate (non-competitive inhibitor, PON1 is significantly inhibited by 0.3 mg/kg etomidate for up to 5 min following intravenous administration); Homo sapiens [Alici 2008]
- Fe2+ (ascorbate/Fe2+ (0.5 mM/0.002 mM) system shows ca. 27% inactivation after 30 min); Homo sapiens [Nguyen 2009]
- Fe3+ (88% inhibition at 1 mM); Purpureocillium lilacinum [Liu 2004]
- fensulfothion; Saccharolobus solfataricus [Merone 2005, Hiblot 2012b]
- fensulfothion (inhibits the wild-type enzyme, while some enzyme mutants are also capable of degrading fensulfothion as substrate); Saccharolobus solfataricus [Jacquet 2017]
- furosemid (most potent and significant inhibition, IC50 of 0.235 mg/ml); Bos taurus [Arslan 2012]
- gentamicin sulfate (IC50 of 3.784 mg/ml); Bos taurus [Arslan 2012]
- gentamicin sulfate (at 37°C, 0.6 mg/ml reduces activity by 50%); Homo sapiens [Samra 2010]
- gentamycin sulfate (inhibits the serum and liver PON1, noncompetitive inhibition); Homo sapiens [Sinan 2006b]
- Hg2+; Rattus norvegicus, Platynota idaeusalis, Scyliorhinus canicula [Gil 1993a, Rodrigo 1999, Devorshak 2001, Sayin 2012]
- Hg2+ (94% inhibition at 1 mM); Purpureocillium lilacinum [Liu 2004]
- Hg2+ (complete inactivation at 5 mM Hg2+, after 30 min at 30°C); Saccharolobus solfataricus [Park 2008]
- Hg2+ (noncompetitive inhibition of isoenzymes Q192 and R192); Homo sapiens [Gencer 2009]
- Hg2+ (plasma enzyme more resistant than liver enzyme); Rattus norvegicus [Gil 1994]
- indomethacin (competitive inhibition); Homo sapiens [Ekinci 2009]
- iodoacetic acid (92% inhibition at 0.1 mM); Purpureocillium lilacinum [Liu 2004]
- iodoacetic acid (at 37°C, 5% completely inhibits activity); Homo sapiens [Samra 2010]
- kanamycin sulfate (at 37°C, 0.6 mg/ml reduces activity by 50%); Homo sapiens [Samra 2010]
- Ketamine (uncompetitive inhibitor, PON1 is significantly inhibited by 1 mg/kg ketamine for up to 5 min following intravenous administration); Homo sapiens [Alici 2008]
- Ketoprofen (noncompetitive inhibition); Homo sapiens [Ekinci 2009]
- La3+; Rattus norvegicus [Gil 1993a]
- La3+ (plasma enzyme more resistant than liver enzyme); Rattus norvegicus [Gil 1994]
- lincomycine (uncompetitive inhibition, weakest inhibitor); Homo sapiens [Ekinci 2009]
- lornoxicam (uncompetitive inhibition, strongest inhibitor); Homo sapiens [Ekinci 2009]
- lysophosphatidylinositol (inhibition of paraoxonase); Homo sapiens [Park 2006]
- metamizole sodium (IC50 of 26.777 mg/ml); Bos taurus [Arslan 2012]
- methanol (48% residual activity in the presence of 90% (v/v) methanol, after 60 min at 70°C); Saccharolobus solfataricus [Park 2008]
- methylphosphonic acid (possibly inhibits the enzyme, substrate inhibition); Homo sapiens [Lyagin 2016]
- Mg2+; Rattus norvegicus [Rodrigo 1999]
- Mg2+ (plasma enzyme more resistant than liver enzyme); Rattus norvegicus [Gil 1993a, Gil 1994]
- Mn2+; Rattus norvegicus, Bos taurus [Rodrigo 1999, Dedeoglu 2014]
- Mn2+ (18% inhibition at 1 mM); Pseudomonas oleovorans [Chu 2006]
- Mn2+ (competitive inhibition of isoenzyme Q192 and R192); Homo sapiens [Gencer 2009]
- Mn2+ (plasma enzyme more resistant than liver enzyme); Rattus norvegicus [Gil 1994]
- Mn2+ (plasma enzyme more sensitive than liver enzyme); Rattus norvegicus [Gil 1993a]
- NaCl (76% residual activity in the presence of 2 M NaCl, after 60 min at 70°C); Saccharolobus solfataricus [Park 2008]

Enzyme: EC 3.1.8.1: aryldialkylphosphatase.

References:
[Gonzalo 1998] Gonzalo, M.C.; Gil, F.; Hernandez, A.F.; Rodrigo, L.; Villanueva, E.; Pla, A. Human liver paraoxonase (PON1): subcellular distribution and characterization (1998), J. Biochem. Mol. Toxicol., 12, 61-69.
[Aviram 1998] Aviram, M.; Rosenblatt, M.; Bisgaier, C.L.; Newton, R.S.; Primo-Parmo, S.L.; La Du, B.N. Paraoxonase inhibits high-density lipoprotein oxidation and preserves its functions. A possible peroxidative role for paraoxonase (1998), J. Clin. Invest., 101, 1581-1590.
[Gil 1993a] Gil, F.; Pla, A.; Gonzalvo, M.C.; Hernandez, A.F.; Villanueva, E. Rat liver paraoxonase: subcellular distribution and characterization (1993), Chem. Biol. Interact., 87, 149-154.
[Hernandez 1993] Hernandez, A.F.; Pla, A.; Valenzuela, A.; Gil, F.; Villanueva, E. Characterization of paraoxonase activity in pericardial fluid: usefulness as a marker of coronary disease (1993), Chem. Biol. Interact., 87, 173-177.
[Gan 1991] Gan, K.N.; Smolen, A.; Eckerson, H.W.; La Du, B.N. Purification of human serum paraoxonase/arylesterase. Evidence for one esterase catalyzing both activities (1991), Drug Metab. Dispos., 19, 100-106.
[Nishio 1997] Nishio, E.; Watanabe, Y. Cigarette smoke extract inhibits plasma paraoxonase activity by modification of the enzyme s free thiols (1997), Biochem. Biophys. Res. Commun., 236, 289-293.
[Gil 1994] Gil, F.; Gonzalvo, M.C.; Hernandez, A.F.; Villanueva, E.; Antonio, P. Differences in the kinetic properties, effect of calcium and sensitivity to inhibitors of paraoxon hydrolase activity in rat plasma and microsomal fraction from rat liver (1994), Biochem. Pharmacol., 48, 1559-1568.
[La Du 1993] La Du, B.N.; Adkins, S.; Kuo, C.L.; Lipsig, D. Studies on human serum paraoxonase/arylesterase (1993), Chem. Biol. Interact., 87, 25-34.
[Rodrigo 1997] Rodrigo, L.; Gil, F.; Hernandez, A.F.; Marina, A.; Vazquez, J.; Pla, A. Purification and characterization of paraoxon hydrolase from rat liver (1997), Biochem. J., 321, 595-601.
[Rodrigo 1999] Rodrigo, L.; Gil, F.; Hernandez, A.F.; Pla, A. Identification of two rat liver proteins with paraoxonase activity: biochemical evidence for the identity of paraoxonase and arylesterase (1999), Chem. Biol. Interact., 119-120, 263-275.
[Benning 2000] Benning, M.M.; Hong, S.B.; Raushel, F.M.; Holden, H.M. The binding of substrate analogs to phosphotriesterase (2000), J. Biol. Chem., 275, 30556-30560.
[Ahmed 2002] Ahmed, Z.; Ravandi, A.; Maguire, G.F.; Emili, A.; Draganov, D.; La Du, B.N.; Kuksis, A.; Connelly, P.W. Multiple substrates for paraoxonase-1 during oxidation of phosphatidylcholine by peroxynitrite (2002), Biochem. Biophys. Res. Commun., 290, 391-396.
[Banzon 1995] Banzon, J.A.; Kuo, J.M.; Miles, B.W.; Fischer, D.R.; Stang, P.J.; Raushel, F.M. Mechanism-based inactivation of phosphotriesterase by reaction of a critical histidine with a ketene intermediate (1995), Biochemistry, 34, 743-749.
[Doorn 1999] Doorn, J.A.; Sorenson, R.C.; Billecke, S.S.; Hsu, C.; La Du, B.N. Evidence that several conserved histidine residues are required for hydrolytic activity of human paraoxonase/arylesterase (1999), Chem. Biol. Interact., 119-120, 235-241.
[Devorshak 2001] Devorshak, C.; Roe, R.M. Purification and characterization of a phosphoric triester hydrolase from the tufted apple bud moth, Platynota idaeusalis (Walker) (2001), J. Biochem. Mol. Toxicol., 15, 55-65.
[Brushia 2001] Brushia, R.J.; Forte, T.M.; Oda, M.N.; La Du, B.N.; Bielicki, J.K. Baculovirus-mediated expression and purification of human serum paraoxonase 1A (2001), J. Lipid Res., 42, 951-958.
[Grimsley 2005] Grimsley, J.K.; Calamini, B.; Wild, J.R.; Mesecar, A.D. Structural and mutational studies of organophosphorus hydrolase reveal a cryptic and functional allosteric-binding site (2005), Arch. Biochem. Biophys., 442, 169-179.
[Gaidukov 2005] Gaidukov, L.; Tawfik, D.S. High affinity, stability, and lactonase activity of serum paraoxonase PON1 anchored on HDL with ApoA-I (2005), Biochemistry, 44, 11843-11854.
[Sinan 2006a] Sinan, S.; Kockar, F.; Gencer, N.; Yildirim, H.; Arslan, O. Amphenicol and macrolide derived antibiotics inhibit paraoxonase enzyme activity in human serum and human hepatoma cells (HepG2) in vitro (2006), Biochemistry (Moscow), 71, 46-50.
[Liu 2004] Liu, Y.H.; Liu, Y.; Chen, Z.S.; Lian, J.; Huang, X.; Chung, Y.C. Purification and characterization of a novel organophosphorus pesticide hydrolase from Penicillium lilacinum BP303 (2004), Enzyme Microb. Technol., 34, 297-303.
[Yeung 2005] Yeung, D.T.; Lenz, D.E.; Cerasoli, D.M. Analysis of active-site amino-acid residues of human serum paraoxonase using competitive substrates (2005), FEBS J., 272, 2225-2230.
[Muacevic-Katanec 2007] Muacevic-Katanec, D.; Bradamante, V.; Poljicanin, T.; Reiner, Z.; Babic, Z.; Simeon-Rudolf, V.; Katanec, D. Clinical study on the effect of simvastatin on paraoxonase activity (2007), Arzneimittelforschung, 57, 647-653.
[Aslan 2008] Aslan, M.; Nazligul, Y.; Horoz, M.; Bolukbas, C.; Bolukbas, F.F.; Gur, M.; Celik, H.; Erel, O. Serum paraoxonase-1 activity in Helicobacter pylori infected subjects (2008), Atherosclerosis, 196, 270-274.
[Nguyen 2006] Nguyen, S.D.; Sok, D.E. Preferable stimulation of PON1 arylesterase activity by phosphatidylcholines with unsaturated acyl chains or oxidized acyl chains at sn-2 position (2006), Biochim. Biophys. Acta, 1758, 499-508.
[Sinan 2006b] Sinan, S.; Kockar, F.; Arslan, O. Novel purification strategy for human PON1 and inhibition of the activity by cephalosporin and aminoglikozide derived antibiotics (2006), Biochimie, 88, 565-574.
[Merone 2005] Merone, L.; Mandrich, L.; Rossi, M.; Manco, G. A thermostable phosphotriesterase from the archaeon Sulfolobus solfataricus: cloning, overexpression and properties (2005), Extremophiles, 9, 297-305.
[Park 2006] Park, C.H.; Nguyen, S.D.; Kim, M.R.; Jeong, T.S.; Sok, D.E. Differential effect of lysophospholipids on activities of human plasma paraoxonase1, either soluble or lipid-bound (2006), Lipids, 41, 371-380.
[Chu 2006] Chu, X.Y.; Wu, N.F.; Deng, M.J.; Tian, J.; Yao, B.; Fan, Y.L. Expression of organophosphorus hydrolase OPHC2 in Pichia pastoris: purification and characterization (2006), Protein Expr. Purif., 49, 9-14.
[Votchitseva 2006b] Votchitseva, Y.A.; Efremenko, E.N.; Varfolomeyev, S.D. Insertion of an unnatural amino acid into the protein structure: preparation and properties of 3-fluorotyrosine-containing organophosphate hydrolase (2006), Russ. Chem. Bull., 55, 369-374.
[Farid 2008] Farid, A.S.; Nakahara, K.; Murakami, N.; Hayashi, T.; Horii, Y. Decreased serum paraoxonase-1 activity during intestinal nematode (Nippostrongylus brasiliensis) infection in rats (2008), Am. J. Trop. Med. Hyg., 78, 770-776.
[Efrat 2009] Efrat, M.; Rosenblat, M.; Mahmood, S.; Vaya, J.; Aviram, M. Di-oleoyl phosphatidylcholine (PC-18:1) stimulates paraoxonase 1 (PON1) enzymatic and biological activities: in vitro and in vivo studies (2009), Atherosclerosis, 202, 461-469.
[Alici 2008] Alici, H.A.; Ekinci, D.; Beydemir, S. Intravenous anesthetics inhibit human paraoxonase-1 (PON1) activity in vitro and in vivo (2008), Clin. Biochem., 41, 1384-1390.
[Barim 2009] Barim, A.O.; Aydin, S.; Colak, R.; Dag, E.; Deniz, O.; Sahin, I. Ghrelin, paraoxonase and arylesterase levels in depressive patients before and after citalopram treatment (2009), Clin. Biochem., 42, 1076-1081.
[Kasprzak 2009] Kasprzak, M.; Iskra, M.; Majewski, W.; Wielkoszynski, T. Arylesterase and paraoxonase activity of paraoxonase (PON1) affected by ischemia in the plasma of patients with arterial occlusion of the lower limbs (2009), Clin. Biochem., 42, 50-56.
[Rock 2008] Rock, W.; Rosenblat, M.; Miller-Lotan, R.; Levy, A.P.; Elias, M.; Aviram, M. Consumption of wonderful variety pomegranate juice and extract by diabetic patients increases paraoxonase 1 association with high-density lipoprotein and stimulates its catalytic activities (2008), J. Agric. Food Chem., 56, 8704-8713.
[Park 2008] Park, Y.J.; Yoon, S.J.; Lee, H.B. A novel thermostable arylesterase from the archaeon Sulfolobus solfataricus P1: purification, characterization, and expression (2008), J. Bacteriol., 190, 8086-8095.
[Jaichander 2008] Jaichander, P.; Selvarajan, K.; Garelnabi, M.; Parthasarathy, S. Induction of paraoxonase 1 and apolipoprotein A-I gene expression by aspirin (2008), J. Lipid Res., 49, 2142-2148.
[Nguyen 2009] Nguyen, S.D.; Hung, N.D.; Cheon-Ho, P.; Ree, K.M.; Dai-Eun, S. Oxidative inactivation of lactonase activity of purified human paraoxonase 1 (PON1) (2009), Biochim. Biophys. Acta, 1790, 155-160.
[Popa 2009] Popa, C.; van Tits, L.J.; Barrera, P.; Lemmers, H.L.; van den Hoogen, F.H.; van Riel, P.L.; Radstake, T.R.; Netea, M.G.; Roest, M.; Stalenhoef, A.F. Anti-inflammatory therapy with tumour necrosis factor alpha inhibitors improves high-density lipoprotein cholesterol antioxidative capacity in rheumatoid arthritis patients (2009), Ann. Rheum. Dis., 68, 868-872.
[Samra 2010] Samra, Z.Q.; Shabir, S.; Rehmat, Z.; Zaman, M.; Nazir, A.; Dar, N.; Athar, M.A. Synthesis of cholesterol-conjugated magnetic nanoparticles for purification of human paraoxonase 1 (2010), Appl. Biochem. Biotechnol., 162, 671-686.
[Hawwa 2009] Hawwa, R.; Aikens, J.; Turner, R.J.; Santarsiero, B.D.; Mesecar, A.D. Structural basis for thermostability revealed through the identification and characterization of a highly thermostable phosphotriesterase-like lactonase from Geobacillus stearothermophilus (2009), Arch. Biochem. Biophys., 488, 109-120.
[Gencer 2009] Gencer, N.; Arslan, O. Purification human PON1Q192 and PON1R192 isoenzymes by hydrophobic interaction chromatography and investigation of the inhibition by metals (2009), J. Chromatogr. B, 877, 134-140.
[Renault 2010] Renault, F.; Carus, T.; Clery-Barraud, C.; Elias, M.; Chabriere, E.; Masson, P.; Rochu, D. Integrative analytical approach by capillary electrophoresis and kinetics under high pressure optimized for deciphering intrinsic and extrinsic cofactors that modulate activity and stability of human paraoxonase (PON1) (2010), J. Chromatogr. B, 878, 1346-1355.
[Ekinci 2009] Ekinci, D.; Beydemir, S. Effect of some analgesics on paraoxonase-1 purified from human serum (2009), J. Enzyme Inhib. Med. Chem., 24, 1034-1039.
[Carletti 2009] Carletti, E.; Jacquamet, L.; Loiodice, M.; Rochu, D.; Masson, P.; Nachon, F. Update on biochemical properties of recombinant Pseudomonas diminuta phosphotriesterase (2009), J. Enzyme Inhib. Med. Chem., 24, 1045-1055.
[Valiyaveettil 2010] Valiyaveettil, M.; Alamneh, Y.; Biggemann, L.; Soojhawon, I.; Doctor, B.P.; Nambiar, M.P. Efficient hydrolysis of the chemical warfare nerve agent tabun by recombinant and purified human and rabbit serum paraoxonase 1 (2010), Biochem. Biophys. Res. Commun., 403, 97-102.
[Kockar 2010] Kockar, F.; Sinan, S.; Yildirim, H.; Arslan, O. Differential effects of some antibiotics on paraoxonase enzyme activity on human hepatoma cells (HepG2) in vitro (2010), J. Enzyme Inhib. Med. Chem., 25, 715-719.
[Sayin 2012] Sayin, D.; Cakir, D.T.; Gencer, N.; Arslan, O. Effects of some metals on paraoxonase activity from shark Scyliorhinus canicula (2012), J. Enzyme Inhib. Med. Chem., 27, 595-598.
[Arslan 2012] Arslan, M.; Gencer, N.; Arslan, O.; Guler, O.O. In vitro efficacy of some cattle drugs on bovine serum paraoxonase 1 (PON1) activity (2012), J. Enzyme Inhib. Med. Chem., 27, 72272-9.
[Merone 2010] Merone, L.; Mandrich, L.; Porzio, E.; Rossi, M.; Müller, S.; Reiter, G.; Worek, F.; Manco, G. Improving the promiscuous nerve agent hydrolase activity of a thermostable archaeal lactonase (2010), Bioresour. Technol., 101, 9204-9212.
[Hiblot 2012a] Hiblot, J.; Gotthard, G.; Chabriere, E.; Elias, M. Structural and enzymatic characterization of the lactonase SisLac from Sulfolobus islandicus (2012), PLoS One, 7, e47028.
[Hiblot 2012b] Hiblot, J.; Gotthard, G.; Chabriere, E.; Elias, M. Characterisation of the organophosphate hydrolase catalytic activity of SsoPox (2012), Sci. Rep., 2, 779.
[Erzengin 2012] Erzengin, M.; Basaran, I.; Cakir, U.; Aybey, A.; Sinan, S. In vitro inhibition effect of some dihydroxy coumarin compounds on purified human serum paraoxonase 1 (PON1) (2012), Appl. Biochem. Biotechnol., 168, 1540-1548.
[Dedeoglu 2014] Dedeoglu, N.; Arslan, M.; Erzengin, M. Purification of Holstein bull semen paraoxonase 1 (PON1) by hydrophobic interaction chromatography and investigation of its inhibition kinetics by heavy metals (2014), Biol. Trace Elem. Res., 158, 29-35.
[Kartkaya 2013] Kartkaya, K.; Oglakci, A.; sentuerk, H.; Bayramoglu, G.; Canbek, M.; Kanbak, G. Investigation of the possible protective role of gallic acid on paraoxanase and arylesterase activities in livers of rats with acute alcohol intoxication (2013), Cell Biochem. Funct., 31, 208-213.
[Kallnik 2014] Kallnik, V.; Bunescu, A.; Sayer, C.; Bräsen, C.; Wohlgemuth, R.; Littlechild, J.; Siebers, B. Characterization of a phosphotriesterase-like lactonase from the hyperthermoacidophilic crenarchaeon Vulcanisaeta moutnovskia (2014), J. Biotechnol., 190, 11-17.
[Muthukrishnan 2012] Muthukrishnan, S.; Shete, V.S.; Sanan, T.T.; Vyas, S.; Oottikkal, S.; Porter, L.M.; Magliery, T.J.; Hadad, C.M. Mechanistic insights into the hydrolysis of organophosphorus compounds by paraoxonase-1: exploring the limits of substrate tolerance in a promiscuous enzyme (2012), J. Phys. Org. Chem., 25, 1247-1260.
[Bajaj 2013] Bajaj, P.; Tripathy, R.K.; Aggarwal, G.; Pande, A.H. Characterization of human paraoxonase 1 variants suggest that His residues at 115 and 134 positions are not always needed for the lactonase/arylesterase activities of the enzyme (2013), Protein Sci., 22, 1799-1807.
[Abulimite 2015] Abulimite, Z.; Mu, X.; Xiao, S.; Liu, M.; Li, Q.; Chen, G. New chemiluminescent substrates of paraoxonase 1 with improved specificity synthesis and properties (2015), Appl. Biochem. Biotechnol., 176, 301-316 .
[Tripathy 2017] Tripathy, R.K.; Aggarwal, G.; Bajaj, P.; Kathuria, D.; Bharatam, P.V.; Pande, A.H. Towards understanding the catalytic mechanism of human paraoxonase 1 experimental and in silico mutagenesis studies (2017), Appl. Biochem. Biotechnol., 182, 1642-1662 .
[Lyagin 2016] Lyagin, I.V.; Andrianova, M.S.; Efremenko, E.N. Extensive hydrolysis of phosphonates as unexpected behaviour of the known His6-organophosphorus hydrolase (2016), Appl. Microbiol. Biotechnol., 100, 5829-5838 .
[Del Giudice 2016] Del Giudice, I.; Coppolecchia, R.; Merone, L.; Porzio, E.; Carusone, T.M.; Mandrich, L.; Worek, F.; Manco, G. An efficient thermostable organophosphate hydrolase and its application in pesticide decontamination (2016), Biotechnol. Bioeng., 113, 724-734 .
[Le 2015] Le, Q.A.; Chang, R.; Kim, Y.H. Rational design of paraoxonase 1 (PON1) for the efficient hydrolysis of organophosphates (2015), Chem. Commun. (Camb.), 51, 14536-14539 .
[Bizon 2018] Bizon, A.; Milnerowicz, H. The effect of divalent metal chelators and cadmium on serum phosphotriesterase, lactonase and arylesterase activities of paraoxonase 1 (2018), Environ. Toxicol. Pharmacol., 58, 77-83 .
[Blaha-Nelson 2017] Blaha-Nelson, D.; Krueger, D.M.; Szeler, K.; Ben-David, M.; Kamerlin, S.C. Active site hydrophobicity and the convergent evolution of paraoxonase activity in structurally divergent enzymes the case of serum paraoxonase 1 (2017), J. Am. Chem. Soc., 139, 1155-1167 .
[Remy 2016] Remy, B.; Plener, L.; Poirier, L.; Elias, M.; Daude, D.; Chabriere, E. Harnessing hyperthermostable lactonase from Sulfolobus solfataricus for biotechnological applications (2016), Sci. Rep., 6, 37780 .
[Jacquet 2017] Jacquet, P.; Hiblot, J.; Daude, D.; Bergonzi, C.; Gotthard, G.; Armstrong, N.; Chabriere, E.; Elias, M. Rational engineering of a native hyperthermostable lactonase into a broad spectrum phosphotriesterase (2017), Sci. Rep., 7, 16745 .